Gene cluster studied by experiment.
Organism: Capnocytophaga canimorsus
Genome: CP002113.1, 1883302-1900134
Loci: Ccan_17420-Ccan_17500
Evidence: gene deletion mutant and growth assay
PMID: 21762219+25736888

Genes in order:

Ccan_17420, 1-2100 (-): Dipeptidyl carboxypeptidase
Ccan_17430, 2291-5131 (-): CAZyme, CBM32
Ccan_17440, 5170-6492 (-): CAZyme, CBM32
Ccan_17450, 6516-8003 (-): SusD homolog
Ccan_17460, 8038-8430 (-): Hypothetical protein
Ccan_17470, 8443-11601 (-): transporter, TC 1.B.14.6.1
Ccan_17480, 11942-15073 (-): CAZyme, GH2
Ccan_17490, 15077-16612 (-): Glucosamine-6-sulfatase
Ccan_17500, 16627-16833 (-): Hypothetical protein

Together, these records describe mucin degradation  locus of Capnocytophaga canimorsus (PUL0398).